Left side:
- 20beta-dihydro-11-deoxycortisol [20β-dihydro-11-deoxycortisol]: CHEBI:235407; formula C21H32O4, charge 0; SMILES C[C@]12CCC(=O)C=C1CC[C@@H]1[C@@H]2CC[C@@]2(C)[C@H]1CC[C@]2(O)[C@H](O)CO
- NAD(+) [NAD(1−)]: CHEBI:57540; formula C21H26N7O14P2, charge -1; SMILES NC(=O)c1ccc[n+]([C@@H]2O[C@H](COP(=O)([O-])OP(=O)([O-])OC[C@H]3O[C@@H](n4cnc5c(N)ncnc54)[C@H](O)[C@@H]3O)[C@@H](O)[C@H]2O)c1
Right side:
- 11-deoxycortisol: CHEBI:28324; formula C21H30O4, charge 0; SMILES C[C@]12CCC(=O)C=C1CC[C@@H]1[C@@H]2CC[C@@]2(C)[C@H]1CC[C@]2(O)C(=O)CO
- NADH [NADH(2−)]: CHEBI:57945; formula C21H27N7O14P2, charge -2; SMILES NC(=O)C1=CN([C@@H]2O[C@H](COP(=O)([O-])OP(=O)([O-])OC[C@H]3O[C@@H](n4cnc5c(N)ncnc54)[C@H](O)[C@@H]3O)[C@@H](O)[C@H]2O)C=CC1
- H(+) [hydron]: CHEBI:15378; formula H, charge 1; SMILES [H+]
Reaction SMILES (left to right): [H][C@@]12CCC3=CC(=O)CC[C@]3(C)[C@@]1([H])CC[C@@]1(C)[C@@]2([H])CC[C@]1(O)[C@H](O)CO.NC(=O)C1=CC=C[N+]([C@@H]2O[C@H](COP(=O)([O-])OP(=O)([O-])OC[C@H]3O[C@@H](N4C=NC5=C4N=CN=C5N)[C@H](O)[C@@H]3O)[C@@H](O)[C@H]2O)=C1>>[H][C@@]12CCC3=CC(=O)CC[C@]3(C)[C@@]1([H])CC[C@@]1(C)[C@@]2([H])CC[C@]1(O)C(=O)CO.NC(=O)C1=CN([C@@H]2O[C@H](COP(=O)([O-])OP(=O)([O-])OC[C@H]3O[C@@H](N4C=NC5=C4N=CN=C5N)[C@H](O)[C@@H]3O)[C@@H](O)[C@H]2O)C=CC1.[H+]
Status: approved, chemically balanced.

Enzymes curated in Swiss-Prot (2 proteins, 2 organisms):
- Agathobaculum desmolans (strain ATCC 43058 / JCM 6566 / CCUG 27818) (Eubacterium desmolans): desE, 20beta-hydroxysteroid dehydrogenase (P0DY77; experimental; PMID:28314858)
- Bifidobacterium adolescentis (strain L2-32): desE, 20beta-hydroxysteroid dehydrogenase (A7A7R9; experimental; PMID:31209107)

Literature: PMID:28314858

These participants make up RHEA:86115: 20beta-dihydro-11-deoxycortisol + NAD(+) = 11-deoxycortisol + NADH + H(+)
Gene Ontology function: GO:0004022 alcohol dehydrogenase (NAD+) activity
Cross-references: MetaCyc RXN-25421
Specific form of: a secondary alcohol + NAD(+) = a ketone + NADH + H(+) (RHEA:10740)
